# ArgR regulon

Organism: Frankia sp. EAN1pec
Source: RegPrecise 3
Regulator type: Transcription factor
Size: 8 genes in 1 operons
Method: comparative genomics reconstruction; positions are relative to the first gene's start codon

Regulated operons:
- argC-argJ-argB-argD-argF-argR-argG-argH. Site: GTGTATAAAGTTGCAG at 0 (score 4.1). Genes: argC (Franean1_1737): N-acetyl-gamma-glutamyl-phosphate reductase (EC 1.2.1.38); argJ (Franean1_1738): Glutamate N-acetyltransferase (EC 2.3.1.35) / N-acetylglutamate synthase (EC 2.3.1.1); argB (Franean1_1739): Acetylglutamate kinase (EC 2.7.2.8); argD (Franean1_1740): Acetylornithine aminotransferase (EC 2.6.1.11); argF (Franean1_1741): Ornithine carbamoyltransferase (EC 2.1.3.3); argR (Franean1_1742): Arginine metabolism transcriptional regulator ArgR, ArgR family; argG (Franean1_1743): Argininosuccinate synthase (EC 6.3.4.5); argH (Franean1_1744): Argininosuccinate lyase (EC 4.3.2.1).

Biological process: Arginine biosynthesis
Effector: Arginine
Regulator family: ArgR
Regulator locus tag: Franean1_1742
Regulog: ArgR - Frankineae/Propionibacterineae/Pseudonocardiaceae
